Curated chemical-gene interactions, Comparative Toxicogenomics Database
Organism: Mus musculus

The compound analog results in decreased activity of protein:
- Bche (PMID 18606399)

Compound: Isosorbide (MeSH D007547)
